BUB3: innate immunity interactions
Curated in InnateDB. Organism: Homo sapiens.

BUB1 interacts with BUB3 (physical association). affinity chromatography technology, PMID 16760428; two hybrid, PMID 25416956
BUB3 interacts with SMAD2 (physical association). tandem affinity purification, keratinocyte, keratinocyte cell line, PMID 18729074; affinity chromatography technology, PMID 18729074
SMAD3 interacts with BUB3 (physical association). tandem affinity purification, keratinocyte, keratinocyte cell line, PMID 18729074; affinity chromatography technology, PMID 18729074